C1x-C2x:*-*:C1y+C1z-C5x+C2y; C1y-C5x:*-*:C1x+C1y+O1a-C2x+C1y+O5x; C1z-C2y:O7x-*:C1x+C1y+C1y-C2x+C1y+C1y; O7x-O6a:C1z-*:C7x-C6a
KEGG reaction class RC01604 (atom-type changes at the reaction centre, the different atoms and the matched atoms)

## Substrate-product pairs
  Gibberellin A8 / Gibberellin A8-catabolite
  Gibberellin A34 / Gibberellin A34-catabolite

## Reactions
  Gibberellin A34 <=> Gibberellin A34-catabolite (R06342)
  Gibberellin A8 <=> Gibberellin A8-catabolite (R06345)

## Pathways
  Diterpenoid biosynthesis (rn00904)

## Orthologs
  gibberellin 2beta-dioxygenase [EC:1.14.11.13] (K04125)
